Pathway: Siderophore biosynthesis
Organism: Penicillium roqueforti (strain FM164)

Class: Siderophore biosynthesis

Member: Nonribosomal peptide synthetase copA, gene copA, UniProt W6Q1F7, EC 6.3.2.-
  Cofactors: pantetheine 4'-phosphate
  Function: Nonribosomal peptide synthetase; part of the gene cluster that mediates the biosynthesis of coprogen, a hydroxamate-type siderophore involved in cellular iron uptake (PubMed:40691645). Within the pathway, the acyl-CoA N-acyltransferase copB is responsible for the acylation of N-5-hydroxyornithine with anhydromevalonyl-CoA to form anhydromevalonylhydroxyornithine (AMHO), the NRPS copA catalyzes the biosynthesis of coprogen B from AMHO precursor units, and the second acyl-CoA N-acyltransferase copE catalyzes the acetylation of coprogen B to yield coprogen (PubMed:40691645). The presence of the two sulfur-related enzymes copD and copF within the coprogen biosynthesis gene cluster (cop BGC) suggests that the coprogen biosynthetic pathway may involve sulfation or disulfide bond formation and rearrangement at certain stages. These modifications could be necessary for activating specific intermediates, enhancing structural diversity, or modulating the biological activity of the coprogen scaffold (Probable).
  Evidence for the pathway: experimental (PMID:40691645)
Member: Acyl-CoA N-acyltransferase copB, gene copB, UniProt W6Q804, EC 2.3.1.-
  Location: Peroxisome
  Function: Acyl-CoA N-acyltransferase; part of the gene cluster that mediates the biosynthesis of coprogen, a hydroxamate-type siderophore involved in cellular iron uptake (PubMed:40691645). Within the pathway, the acyl-CoA N-acyltransferase copB is responsible for the acylation of N-5-hydroxyornithine with anhydromevalonyl-CoA to form anhydromevalonylhydroxyornithine (AMHO), the NRPS copA catalyzes the biosynthesis of coprogen B from AMHO precursor units, and the second acyl-CoA N-acyltransferase copE catalyzes the acetylation of coprogen B to yield coprogen (PubMed:40691645). The presence of the two sulfur-related enzymes copD and copF within the coprogen biosynthesis gene cluster (cop BGC) suggests that the coprogen biosynthetic pathway may involve sulfation or disulfide bond formation and rearrangement at certain stages. These modifications could be necessary for activating specific intermediates, enhancing structural diversity, or modulating the biological activity of the coprogen scaffold (Probable).
  Function: Hydroxyornithine transacylase; part of the gene cluster that mediates the biosynthesis of -- siderophores that play a critical.
  Evidence for the pathway: experimental (PMID:40691645)
Member: Putative pyridine nucleotide-disulfide oxidoreductase copD, gene copD, UniProt W6Q330, EC 1.-.-.-
  Cofactors: 6-hydroxy-FAD
  Function: Putative pyridine nucleotide-disulfide oxidoreductase; part of the gene cluster that mediates the biosynthesis of coprogen, a hydroxamate-type siderophore involved in cellular iron uptake (PubMed:40691645). CopD does not seem to be directly involved in coprogen biogenesis and, like copF, might be involved in sulfur-related modifications within the coprogen biosynthetic pathway (Probable). Within the pathway, the acyl-CoA N-acyltransferase copB is responsible for the acylation of N-5-hydroxyornithine with anhydromevalonyl-CoA to form anhydromevalonylhydroxyornithine (AMHO), the NRPS copA catalyzes the biosynthesis of coprogen B from AMHO precursor units, and the second acyl-CoA N-acyltransferase copE catalyzes the acetylation of coprogen B to yield coprogen (PubMed:40691645). The presence of the two sulfur-related enzymes copD and copF within the coprogen biosynthesis gene cluster (cop BGC) suggests that the coprogen biosynthetic pathway may involve sulfation or disulfide bond formation and rearrangement at certain stages. These modifications could be necessary for activating specific intermediates, enhancing structural diversity, or modulating the biological activity of the coprogen scaffold (Probable).
  Evidence for the pathway: experimental (PMID:40691645)
Member: Acyl-CoA N-acyltransferase copE, gene copE, UniProt W6QLE4, EC 2.3.1.-
  Function: Acyl-CoA N-acyltransferase; part of the gene cluster that mediates the biosynthesis of coprogen, a hydroxamate-type siderophore involved in cellular iron uptake (PubMed:40691645). Within the pathway, the acyl-CoA N-acyltransferase copB is responsible for the acylation of N-5-hydroxyornithine with anhydromevalonyl-CoA to form anhydromevalonylhydroxyornithine (AMHO), the NRPS copA catalyzes the biosynthesis of coprogen B from AMHO precursor units, and the second acyl-CoA N-acyltransferase copE catalyzes the acetylation of coprogen B to yield coprogen (PubMed:40691645). The presence of the two sulfur-related enzymes copD and copF within the coprogen biosynthesis gene cluster (cop BGC) suggests that the coprogen biosynthetic pathway may involve sulfation or disulfide bond formation and rearrangement at certain stages. These modifications could be necessary for activating specific intermediates, enhancing structural diversity, or modulating the biological activity of the coprogen scaffold (Probable).
  Evidence for the pathway: experimental (PMID:40691645)
